Flowchart of the analysis from sample collection to gene(s) identification and annotation
Transcriptome-wide identification of genes involved in Ascorbate–Glutathione cycle (Halliwell–Asada pathway) and related pathway for elucidating its role in antioxidative potential in finger millet (Eleusine coracana (L.)). Himanshu Avashthi, et al. 3 Biotech. 2018 Dec;8(12):499. PMC6261125, Fig. 1
